Characterised fungal biosynthetic genes: rugulosin A (FunBGCs)

Organism: Talaromyces sp. YE3016

Genes, in cluster order
- rugC (QZS37283.1): major facilitator superfamily transporter RugC

References: PMID 34432466